6-hydroxy-5-((p- sulfophenyl)azo)-2-naphthalenesulfonic acid disodium salt (part 2 of 2)
Rattus norvegicus, Comparative Toxicogenomics Database, MeSH C005842

- [Tartrazine co-treated with metanil yellow co-treated with 6-hydroxy-5-((p- sulfophenyl)azo)-2-naphthalenesulfonic acid disodium salt] affects glutathione metabolic process, in Liver (PMID 26862277)
- [[Tartrazine co-treated with metanil yellow co-treated with 6-hydroxy-5-((p- sulfophenyl)azo)-2-naphthalenesulfonic acid disodium salt] affects glutathione metabolic process] which results in decreased abundance of Glutathione, in Liver (PMID 26862277)
- 6-hydroxy-5-((p- sulfophenyl)azo)-2-naphthalenesulfonic acid disodium salt results in increased glutathione peroxidase activity, in Frontal Lobe (PMID 38489857)
- 6-hydroxy-5-((p- sulfophenyl)azo)-2-naphthalenesulfonic acid disodium salt results in decreased glutathione transferase activity, in Hippocampus (PMID 38489857)
- [azo rubin S co-treated with 6-hydroxy-5-((p- sulfophenyl)azo)-2-naphthalenesulfonic acid disodium salt] results in decreased glutathione transferase activity, in Liver (PMID 34555984)
- [brilliant blue co-treated with Indigo Carmine co-treated with Amaranth Dye co-treated with Erythrosine co-treated with Tartrazine co-treated with 6-hydroxy-5-((p- sulfophenyl)azo)-2-naphthalenesulfonic acid disodium salt] results in decreased glycine transport, in Brain (PMID 39341)
- [Food Coloring Agents results in increased abundance of [brilliant blue co-treated with Indigo Carmine co-treated with Fast Green FCF co-treated with Erythrosine co-treated with Tartrazine co-treated with 6-hydroxy-5-((p- sulfophenyl)azo)-2-naphthalenesulfonic acid disodium salt co-treated with orange B]] which results in decreased habituation (PMID 551301)
- 6-hydroxy-5-((p- sulfophenyl)azo)-2-naphthalenesulfonic acid disodium salt affects homeostasis of number of cells within a tissue, in CA3 Region, Hippocampal, Neurons (PMID 38489857)
- 6-hydroxy-5-((p- sulfophenyl)azo)-2-naphthalenesulfonic acid disodium salt affects host-mediated regulation of intestinal microbiota composition, in Feces (PMID 38490351)
- 6-hydroxy-5-((p- sulfophenyl)azo)-2-naphthalenesulfonic acid disodium salt affects intestinal epithelial structure maintenance, in Jejunum (PMID 38490351)
- [Food Coloring Agents results in increased abundance of [brilliant blue co-treated with Indigo Carmine co-treated with Fast Green FCF co-treated with Erythrosine co-treated with Allura Red AC Dye co-treated with Tartrazine co-treated with 6-hydroxy-5-((p- sulfophenyl)azo)-2-naphthalenesulfonic acid disodium salt co-treated with orange B]] which results in decreased learning (PMID 7464455)
- [Food Coloring Agents results in increased abundance of [brilliant blue co-treated with Indigo Carmine co-treated with Fast Green FCF co-treated with Erythrosine co-treated with Tartrazine co-treated with 6-hydroxy-5-((p- sulfophenyl)azo)-2-naphthalenesulfonic acid disodium salt co-treated with orange B]] which results in decreased learning (PMID 551301)
- 6-hydroxy-5-((p- sulfophenyl)azo)-2-naphthalenesulfonic acid disodium salt results in increased leukocyte migration involved in inflammatory response, in Liver (PMID 30280050)
- 6-hydroxy-5-((p- sulfophenyl)azo)-2-naphthalenesulfonic acid disodium salt results in increased leukocyte migration involved in inflammatory response, in Kidney (PMID 30280050)
- [brilliant blue co-treated with Indigo Carmine co-treated with Amaranth Dye co-treated with Erythrosine co-treated with Tartrazine co-treated with 6-hydroxy-5-((p- sulfophenyl)azo)-2-naphthalenesulfonic acid disodium salt] results in decreased L-glutamate import, in Brain (PMID 39341)
- 6-hydroxy-5-((p- sulfophenyl)azo)-2-naphthalenesulfonic acid disodium salt results in increased lipid droplet formation, in Liver (PMID 30280050)
- 6-hydroxy-5-((p- sulfophenyl)azo)-2-naphthalenesulfonic acid disodium salt affects lipid oxidation, in Mammary Glands, Animal (PMID 39197506)
- [6-hydroxy-5-((p- sulfophenyl)azo)-2-naphthalenesulfonic acid disodium salt affects lipid oxidation] which results in increased abundance of Malondialdehyde, in Mammary Glands, Animal (PMID 39197506)
- [6-hydroxy-5-((p- sulfophenyl)azo)-2-naphthalenesulfonic acid disodium salt co-treated with Methylnitrosourea] affects lipid oxidation, in Mammary Glands, Animal (PMID 39197506)
- [[6-hydroxy-5-((p- sulfophenyl)azo)-2-naphthalenesulfonic acid disodium salt co-treated with Methylnitrosourea] affects lipid oxidation] which results in decreased abundance of Malondialdehyde, in Mammary Glands, Animal (PMID 39197506)
- 6-hydroxy-5-((p- sulfophenyl)azo)-2-naphthalenesulfonic acid disodium salt results in increased lipid oxidation, in Frontal Lobe (PMID 38489857)
- 6-hydroxy-5-((p- sulfophenyl)azo)-2-naphthalenesulfonic acid disodium salt results in increased lipid oxidation, in Hippocampus (PMID 38489857)
- 6-hydroxy-5-((p- sulfophenyl)azo)-2-naphthalenesulfonic acid disodium salt results in increased lipid oxidation, in Cerebellum (PMID 38489857)
- 6-hydroxy-5-((p- sulfophenyl)azo)-2-naphthalenesulfonic acid disodium salt results in increased lipid oxidation, in Serum (PMID 30280050)
- [6-hydroxy-5-((p- sulfophenyl)azo)-2-naphthalenesulfonic acid disodium salt results in increased lipid oxidation] which results in increased abundance of Malondialdehyde, in Serum (PMID 30280050)
- [6-hydroxy-5-((p- sulfophenyl)azo)-2-naphthalenesulfonic acid disodium salt results in increased lipid oxidation] which results in increased abundance of Thiobarbituric Acid Reactive Substances, in Frontal Lobe (PMID 38489857)
- [6-hydroxy-5-((p- sulfophenyl)azo)-2-naphthalenesulfonic acid disodium salt results in increased lipid oxidation] which results in increased abundance of Thiobarbituric Acid Reactive Substances, in Hippocampus (PMID 38489857)
- [6-hydroxy-5-((p- sulfophenyl)azo)-2-naphthalenesulfonic acid disodium salt results in increased lipid oxidation] which results in increased abundance of Thiobarbituric Acid Reactive Substances, in Cerebellum (PMID 38489857)
- [Tartrazine co-treated with metanil yellow co-treated with 6-hydroxy-5-((p- sulfophenyl)azo)-2-naphthalenesulfonic acid disodium salt] results in increased lipid oxidation, in Liver (PMID 26862277)
- [[Tartrazine co-treated with metanil yellow co-treated with 6-hydroxy-5-((p- sulfophenyl)azo)-2-naphthalenesulfonic acid disodium salt] results in increased lipid oxidation] which results in increased abundance of Malondialdehyde, in Liver (PMID 26862277)
- [6-hydroxy-5-((p- sulfophenyl)azo)-2-naphthalenesulfonic acid disodium salt affects lipopolysaccharide metabolic process] which results in increased abundance of Lipopolysaccharides, in Serum (PMID 38490351)
- [Erythrosine co-treated with ponceau 4R co-treated with Allura Red AC Dye co-treated with 6-hydroxy-5-((p- sulfophenyl)azo)-2-naphthalenesulfonic acid disodium salt co-treated with Tartrazine co-treated with Amaranth Dye co-treated with brilliant blue co-treated with azo rubin S co-treated with Indigo Carmine] affects locomotion involved in locomotory behavior (PMID 22323474)
- [Food Coloring Agents results in increased abundance of [brilliant blue co-treated with Indigo Carmine co-treated with Fast Green FCF co-treated with Erythrosine co-treated with Allura Red AC Dye co-treated with Tartrazine co-treated with 6-hydroxy-5-((p- sulfophenyl)azo)-2-naphthalenesulfonic acid disodium salt co-treated with orange B]] which results in increased locomotory behavior (PMID 7464455)
- [Food Coloring Agents results in increased abundance of [brilliant blue co-treated with Indigo Carmine co-treated with Fast Green FCF co-treated with Erythrosine co-treated with Tartrazine co-treated with 6-hydroxy-5-((p- sulfophenyl)azo)-2-naphthalenesulfonic acid disodium salt co-treated with orange B]] which results in decreased locomotory behavior (PMID 551301)
- [Allura Red AC Dye co-treated with Tartrazine co-treated with 6-hydroxy-5-((p- sulfophenyl)azo)-2-naphthalenesulfonic acid disodium salt co-treated with brilliant blue] affects locomotory exploration behavior (PMID 24937660)
- [[azo rubin S co-treated with 6-hydroxy-5-((p- sulfophenyl)azo)-2-naphthalenesulfonic acid disodium salt] affects membrane lipid catabolic process] which results in increased abundance of Malondialdehyde, in Liver (PMID 34555984)
- 6-hydroxy-5-((p- sulfophenyl)azo)-2-naphthalenesulfonic acid disodium salt affects memory (PMID 35293019)
- coenzyme Q10 inhibits the reaction [6-hydroxy-5-((p- sulfophenyl)azo)-2-naphthalenesulfonic acid disodium salt affects memory] (PMID 35293019)
- 6-hydroxy-5-((p- sulfophenyl)azo)-2-naphthalenesulfonic acid disodium salt results in decreased mitochondrion organization, in Kidney Tubules, Mitochondria (PMID 30280050)
- 6-hydroxy-5-((p- sulfophenyl)azo)-2-naphthalenesulfonic acid disodium salt results in decreased monocyte proliferation, in Blood (PMID 20332010)
- [Tartrazine co-treated with metanil yellow co-treated with 6-hydroxy-5-((p- sulfophenyl)azo)-2-naphthalenesulfonic acid disodium salt] results in increased necrotic cell death, in Liver (PMID 26862277)
- [brilliant blue co-treated with Indigo Carmine co-treated with Fast Green FCF co-treated with Erythrosine co-treated with Allura Red AC Dye co-treated with Tartrazine co-treated with 6-hydroxy-5-((p- sulfophenyl)azo)-2-naphthalenesulfonic acid disodium salt] results in increased negative regulation of appetite, in Brain, Body Regions (PMID 6146662)
- 6-hydroxy-5-((p- sulfophenyl)azo)-2-naphthalenesulfonic acid disodium salt results in increased negative regulation of feeding behavior (PMID 39619924)
- 6-hydroxy-5-((p- sulfophenyl)azo)-2-naphthalenesulfonic acid disodium salt results in increased negative regulation of glutathione biosynthetic process, in Brain, Kidney, Liver (PMID 25183945)
- Plant Extracts inhibits the reaction [6-hydroxy-5-((p- sulfophenyl)azo)-2-naphthalenesulfonic acid disodium salt results in increased negative regulation of glutathione biosynthetic process], in Liver (PMID 25183945)
- 6-hydroxy-5-((p- sulfophenyl)azo)-2-naphthalenesulfonic acid disodium salt results in increased negative regulation of glutathione peroxidase activity, in Brain, Kidney, Liver (PMID 25183945)
- [azo rubin S co-treated with 6-hydroxy-5-((p- sulfophenyl)azo)-2-naphthalenesulfonic acid disodium salt] results in increased negative regulation of glutathione peroxidase activity, in Liver (PMID 34555984)
- Plant Extracts inhibits the reaction [6-hydroxy-5-((p- sulfophenyl)azo)-2-naphthalenesulfonic acid disodium salt results in increased negative regulation of glutathione peroxidase activity], in Liver, Kidney (PMID 25183945)
- 6-hydroxy-5-((p- sulfophenyl)azo)-2-naphthalenesulfonic acid disodium salt results in increased negative regulation of growth (PMID 859044)
- [brilliant blue co-treated with Indigo Carmine co-treated with Fast Green FCF co-treated with Erythrosine co-treated with Allura Red AC Dye co-treated with Tartrazine co-treated with 6-hydroxy-5-((p- sulfophenyl)azo)-2-naphthalenesulfonic acid disodium salt] results in increased negative regulation of locomotion, in Brain, Body Regions (PMID 6146662)
- 6-hydroxy-5-((p- sulfophenyl)azo)-2-naphthalenesulfonic acid disodium salt results in increased negative regulation of mononuclear cell proliferation, in Blood (PMID 20332010)
- [brilliant blue co-treated with Indigo Carmine co-treated with Amaranth Dye co-treated with Erythrosine co-treated with Tartrazine co-treated with 6-hydroxy-5-((p- sulfophenyl)azo)-2-naphthalenesulfonic acid disodium salt] results in increased negative regulation of norepinephrine uptake, in Brain (PMID 39341)
- [brilliant blue co-treated with Indigo Carmine co-treated with Amaranth Dye co-treated with Erythrosine co-treated with Tartrazine co-treated with 6-hydroxy-5-((p- sulfophenyl)azo)-2-naphthalenesulfonic acid disodium salt] results in increased negative regulation of serotonin uptake, in Brain (PMID 39341)
- 6-hydroxy-5-((p- sulfophenyl)azo)-2-naphthalenesulfonic acid disodium salt results in increased negative regulation of superoxide dismutase activity, in Brain, Kidney, Liver (PMID 25183945)
- [azo rubin S co-treated with 6-hydroxy-5-((p- sulfophenyl)azo)-2-naphthalenesulfonic acid disodium salt] results in increased negative regulation of superoxide dismutase activity, in Liver (PMID 34555984)
- Plant Extracts inhibits the reaction [6-hydroxy-5-((p- sulfophenyl)azo)-2-naphthalenesulfonic acid disodium salt results in increased negative regulation of superoxide dismutase activity], in Liver, Kidney, Brain (PMID 25183945)
- 6-hydroxy-5-((p- sulfophenyl)azo)-2-naphthalenesulfonic acid disodium salt results in increased negative regulation of type IV hypersensitivity, in Blood (PMID 20332010)
- 6-hydroxy-5-((p- sulfophenyl)azo)-2-naphthalenesulfonic acid disodium salt results in increased neuron death, in Prefrontal Cortex (PMID 35293019)
- coenzyme Q10 inhibits the reaction [6-hydroxy-5-((p- sulfophenyl)azo)-2-naphthalenesulfonic acid disodium salt results in increased neuron death], in Prefrontal Cortex (PMID 35293019)
- 6-hydroxy-5-((p- sulfophenyl)azo)-2-naphthalenesulfonic acid disodium salt affects nitric oxide metabolic process, in Mammary Glands, Animal (PMID 39197506)
- [6-hydroxy-5-((p- sulfophenyl)azo)-2-naphthalenesulfonic acid disodium salt affects nitric oxide metabolic process] which results in decreased abundance of Nitric Oxide, in Mammary Glands, Animal (PMID 39197506)
- [6-hydroxy-5-((p- sulfophenyl)azo)-2-naphthalenesulfonic acid disodium salt co-treated with Methylnitrosourea] affects nitric oxide metabolic process, in Mammary Glands, Animal (PMID 39197506)
- [[6-hydroxy-5-((p- sulfophenyl)azo)-2-naphthalenesulfonic acid disodium salt co-treated with Methylnitrosourea] affects nitric oxide metabolic process] which results in increased abundance of Nitric Oxide, in Mammary Glands, Animal (PMID 39197506)
- 6-hydroxy-5-((p- sulfophenyl)azo)-2-naphthalenesulfonic acid disodium salt results in increased nitric oxide metabolic process, in Serum (PMID 30280050)
- [6-hydroxy-5-((p- sulfophenyl)azo)-2-naphthalenesulfonic acid disodium salt results in increased nitric oxide metabolic process] which results in increased abundance of Nitric Oxide, in Serum (PMID 30280050)
- 6-hydroxy-5-((p- sulfophenyl)azo)-2-naphthalenesulfonic acid disodium salt results in increased positive regulation of apoptotic process, in Liver, Hepatocytes (PMID 28911652)
- 6-hydroxy-5-((p- sulfophenyl)azo)-2-naphthalenesulfonic acid disodium salt results in increased positive regulation of cholesterol biosynthetic process, in Blood, Serum (PMID 25183945)
- 6-hydroxy-5-((p- sulfophenyl)azo)-2-naphthalenesulfonic acid disodium salt results in increased positive regulation of inflammatory response, in Liver, Kidney (PMID 28911652)
- 6-hydroxy-5-((p- sulfophenyl)azo)-2-naphthalenesulfonic acid disodium salt results in increased positive regulation of lipid biosynthetic process, in Blood, Serum (PMID 25183945)
- Plant Extracts inhibits the reaction [6-hydroxy-5-((p- sulfophenyl)azo)-2-naphthalenesulfonic acid disodium salt results in increased positive regulation of lipid biosynthetic process], in Blood, Serum (PMID 25183945)
- 6-hydroxy-5-((p- sulfophenyl)azo)-2-naphthalenesulfonic acid disodium salt results in increased positive regulation of lipid catabolic process, in Brain (PMID 25183945)
- 6-hydroxy-5-((p- sulfophenyl)azo)-2-naphthalenesulfonic acid disodium salt results in increased positive regulation of pyroptosis, in Jejunum (PMID 38490351)
- 6-hydroxy-5-((p- sulfophenyl)azo)-2-naphthalenesulfonic acid disodium salt affects progesterone metabolic process, in Serum (PMID 39197506)
- [6-hydroxy-5-((p- sulfophenyl)azo)-2-naphthalenesulfonic acid disodium salt affects progesterone metabolic process] which results in increased abundance of Progesterone, in Serum (PMID 39197506)
- [6-hydroxy-5-((p- sulfophenyl)azo)-2-naphthalenesulfonic acid disodium salt co-treated with Methylnitrosourea] affects progesterone metabolic process, in Serum (PMID 39197506)
- [[6-hydroxy-5-((p- sulfophenyl)azo)-2-naphthalenesulfonic acid disodium salt co-treated with Methylnitrosourea] affects progesterone metabolic process] which results in increased abundance of Progesterone, in Serum (PMID 39197506)
- 6-hydroxy-5-((p- sulfophenyl)azo)-2-naphthalenesulfonic acid disodium salt affects serotonin metabolic process, in Hippocampus (PMID 38489857)
- [6-hydroxy-5-((p- sulfophenyl)azo)-2-naphthalenesulfonic acid disodium salt affects serotonin metabolic process] which results in decreased abundance of Serotonin, in Hippocampus (PMID 38489857)
- [6-hydroxy-5-((p- sulfophenyl)azo)-2-naphthalenesulfonic acid disodium salt co-treated with Methylnitrosourea] results in increased superoxide dismutase activity, in Mammary Glands, Animal (PMID 39197506)
- 6-hydroxy-5-((p- sulfophenyl)azo)-2-naphthalenesulfonic acid disodium salt results in decreased superoxide dismutase activity, in Mammary Glands, Animal (PMID 39197506)
- 6-hydroxy-5-((p- sulfophenyl)azo)-2-naphthalenesulfonic acid disodium salt results in decreased superoxide dismutase activity, in Frontal Lobe (PMID 38489857)
- 6-hydroxy-5-((p- sulfophenyl)azo)-2-naphthalenesulfonic acid disodium salt results in decreased superoxide dismutase activity, in Cerebellum (PMID 38489857)
- 6-hydroxy-5-((p- sulfophenyl)azo)-2-naphthalenesulfonic acid disodium salt results in decreased superoxide dismutase activity, in Hippocampus (PMID 38489857)
- [Tartrazine co-treated with metanil yellow co-treated with 6-hydroxy-5-((p- sulfophenyl)azo)-2-naphthalenesulfonic acid disodium salt] results in decreased superoxide dismutase activity, in Liver (PMID 26862277)
- [brilliant blue co-treated with Indigo Carmine co-treated with Amaranth Dye co-treated with Erythrosine co-treated with Tartrazine co-treated with 6-hydroxy-5-((p- sulfophenyl)azo)-2-naphthalenesulfonic acid disodium salt] results in decreased taurine transport, in Brain (PMID 39341)
- 6-hydroxy-5-((p- sulfophenyl)azo)-2-naphthalenesulfonic acid disodium salt affects urea metabolic process, in Serum (PMID 30280050)
- [6-hydroxy-5-((p- sulfophenyl)azo)-2-naphthalenesulfonic acid disodium salt affects urea metabolic process] which results in increased abundance of Urea, in Serum (PMID 30280050)
